Data on one enzyme class from the literature (BRENDA) (part 1 of 4)
Reaction: 4 L-ascorbate + O2 = 4 monodehydroascorbate + 2 H2O
Reaction and mechanism in Cucurbita pepo medullosa: 4 L-ascorbate + O2 = 4 monodehydroascorbate + 2 H2O (intramolecular electron transfer from type I copper to type III copper is probably the rate-limiting step in enzyme catalysis) [Meyer 1991]; 4 L-ascorbate + O2 = 4 monodehydroascorbate + 2 H2O (rate determining step in the catalytic mechanism may involve protonation of an intermediate) [Strothkamp 1978]; 4 L-ascorbate + O2 = 4 monodehydroascorbate + 2 H2O (mechanism and rate constants) [Santagostini 2005]
Substrates and products in Cucurbita pepo medullosa: 2 L-ascorbate + O2 -> 2 L-dehydroascorbate + 2 H2O [Lee 1979, D'Andrea 1989, Bradberry 1982, Wimalasena 1994, Pitari 1998, Savini 1999]; 5,6-ene-L-ascorbate + O2 -> 5,6-ene-L-dehydroascorbate [Wimalasena 1994]; 5,6-isopropylidene-L-ascorbate + O2 -> 5,6-isopropylidene-L-dehydroascorbate [Wimalasena 1994]; 6-amino-L-ascorbate + O2 -> 6-amino-L-dehydroascorbate [Wimalasena 1994]; 6-bromo-L-ascorbate + O2 -> 6-bromo-L-dehydroascorbate [Wimalasena 1994]; 6-deoxy-L-ascorbate + O2 -> 6-deoxy-L-dehydroascorbate [Wimalasena 1994]; 6-O-phenyl-L-ascorbate + O2 -> 6-O-phenyl-L-dehydroascorbate [Wimalasena 1994]; 6-S-phenyl-L-ascorbate + O2 -> 6-S-phenyl-L-dehydroascorbate [Wimalasena 1994]; D-isoascorbate + O2 <=> 2-dehydroisoascorbate + H2O [Wimalasena 1994]; D-isoascorbate + O2 -> ? [Wimalasena 1994]; D-isoascorbic acid + O2 -> 2-dehydroisoascorbate + H2O [Wimalasena 1994]
Metals and ions in Cucurbita pepo medullosa: copper [Lee 1979, Savini 1990]; copper (8 atoms of copper per enzyme molecule of 140000 Da) [Marchesini 1979, Morpurgo 1988]; copper (10-12 atoms of copper per enzyme molecule of 140000 Da) [Lee 1973]; copper (4 copper atoms per subunit, mononuclear blue copper in domain 3 and trinuclear copper between domain 1 and 3) [Messerschmidt 1990]; copper (measurement of intramolecular electron transfer between type I and type III copper centers in the multi-copper enzyme) [Meyer 1991]; copper (each subunit has 4 copper atoms bound as mononuclear and trinuclear species, mononuclear copper representing the type I copper is located in the 3 domain) [Messerschmidt 1989]; copper (native enzyme contains two type 1, two type 2 and four type 3 copper ions) [Morpurgo 1988]; selective removal of copper with chelating agents, e.g. EDTA or N,N-diethyldithiocarbamate produces an inactive enzyme, CN- treatment gives fully copper-depleted apoform, indication that copper affects the enzyme stability but not the enzyme conformation [Savini 1990]; copper (evidence that the coordination environment and electronic structure of the type 1 copper is similar to those of plastocyanin and azurin) [Dooley 1981]; copper (electronic structure of blue copper sites) [Dooley 1981]; copper (type 2 copper may be part of the ascorbate binding site) [Dawson 1980]; copper (coordination environment of type 2 copper) [Dawson 1980]; copper (type I and trinuclear type II copper center) [Santagostini 2005]
Inhibitors (-) in Cucurbita pepo medullosa: azide (competitive vs. ascorbate, noncompetitive vs. O2) [Lee 1979]; F- (competitive vs. ascorbate, noncompetitive vs. O2) [Lee 1979]; azide [Marchesini 1979]; cyanide [Meyer 1991]; F- [Dawson 1980]; azide (mixed-type inhibition above pH 6, competitive inhibition at pH 5.6; weak inhibition) [Sheline 1980]; F- (mixed-type inhibition above pH 5.6) [Sheline 1980]; thiocyanate (weak inhibition, mixed-type inhibition) [Sheline 1980]; p-chlorophenol [Gaspard 1997]; p-Cresol [Gaspard 1997]; p-cyanophenol [Gaspard 1997]; p-nitrophenol [Gaspard 1997]; phenol [Gaspard 1997]; Ag+ (inhibition of intramolecular electron transfer, mechnanism) [Santagostini 2005]
Ki in Cucurbita pepo medullosa: 1 mM for p-chlorophenol (at pH 7.0) [Gaspard 1997]; 2 mM for p-cyanophenol (at pH 7.0) [Gaspard 1997]; 2.5 mM for p-nitrophenol (at pH 8.0) [Gaspard 1997]; 3 mM for p-nitrophenol (at pH 7.0) [Gaspard 1997]; 3.6 mM for p-nitrophenol (at pH 6.5) [Gaspard 1997]; 4.2 mM for p-nitrophenol (at pH 6.0) [Gaspard 1997]; 4.6 mM for p-nitrophenol (at pH 5.0) [Gaspard 1997]; 6 mM for phenol (at pH 7.0) [Gaspard 1997]; 18 mM for p-Cresol (at pH 7.0) [Gaspard 1997]
KM in Cucurbita pepo medullosa: Km of the native enzyme and various deglycosylated forms [D'Andrea 1989]; 0.262 mM for L-ascorbate [D'Andrea 1989]; 0.1-0.35 mM for L-ascorbate (free enzyme) [Bradberry 1982]; 0.026 mM for 6-O-phenyl-L-ascorbate (commercial enzyme preparation from Sigma) [Wimalasena 1994]; 0.032 mM for 6-S-phenyl-L-ascorbate (commercial enzyme preparation from Sigma) [Wimalasena 1994]; 0.124 mM for 6-bromo-L-ascorbate (commercial enzyme preparation from Sigma) [Wimalasena 1994]; 0.187 mM for 6-deoxy-L-ascorbate (commercial enzyme preparation from Sigma) [Wimalasena 1994]; 0.204 mM for L-ascorbate (commercial enzyme preparation from Sigma) [Wimalasena 1994]; 0.554 mM for 5,6-isopropylidene-L-ascorbate (commercial enzyme preparation from Sigma) [Wimalasena 1994]; 0.887 mM for 6-amino-L-ascorbate (commercial enzyme preparation from Sigma) [Wimalasena 1994]; 1.12 mM for 5,6-ene-L-ascorbate (commercial enzyme preparation from Sigma) [Wimalasena 1994]; 1.307 mM for D-isoascorbate (commercial enzyme preparation from Sigma) [Wimalasena 1994]; 0.132 mM for L-ascorbate (activity in media of 10 days old cell culture treated with 0.004 mg/ml tunicamycin) [Pitari 1998]; 0.147 mM for L-ascorbate (activity in media of 10 days old cell culture) [Pitari 1998]; 0.12 mM for L-ascorbate (enzyme in solution) [Savini 1999]; 0.14 mM for L-ascorbate (enzyme embedded in silica matrix) [Savini 1999]
kcat in Cucurbita pepo medullosa: 7.6 s-1 for L-ascorbate [D'Andrea 1989]; 473 s-1 for 6-O-phenyl-L-ascorbate (commercial enzyme preparation from Sigma) [Wimalasena 1994]; 526 s-1 for 6-S-phenyl-L-ascorbate (commercial enzyme preparation from Sigma) [Wimalasena 1994]; 546 s-1 for 6-amino-L-ascorbate (commercial enzyme preparation from Sigma) [Wimalasena 1994]; 623 s-1 for 5,6-isopropylidene-L-ascorbate (commercial enzyme preparation from Sigma) [Wimalasena 1994]; 639 s-1 for 5,6-ene-L-ascorbate (commercial enzyme preparation from Sigma) [Wimalasena 1994]; 682 s-1 for L-ascorbate (commercial enzyme preparation from Sigma) [Wimalasena 1994]; 702 s-1 for 6-bromo-L-ascorbate (commercial enzyme preparation from Sigma) [Wimalasena 1994]; 804 s-1 for D-isoascorbate (commercial enzyme preparation from Sigma) [Wimalasena 1994]; 969 s-1 for 6-deoxy-L-ascorbate (commercial enzyme preparation from Sigma) [Wimalasena 1994]
Localisation in Cucurbita pepo medullosa: extracellular (cultured cells) [Bolognesi 1983]; cell wall [Chichiricco 1989]; cytoplasm [Chichiricco 1989]
Source tissue in Cucurbita pepo medullosa: fruit [Lee 1979, Lee 1973, Chichiricco 1989, Amon 1973]; branch [Chichiricco 1989]; flower [Chichiricco 1989]; leaf [Chichiricco 1989]; seed [Chichiricco 1989]; stem [Chichiricco 1989]; peel [Amon 1973]; cell culture [Pitari 1998]
Post-translational modification in Cucurbita pepo medullosa: glycoprotein (2.4% carbohydrate) [Marchesini 1979]; glycoprotein (enzyme contains 3% carbohydrates, deglycosylation studies) [D'Andrea 1989]; glycoprotein (a poorly glycosylated enzyme is produced in cell cultures treated with 0.004 mg/ml tunicamycin that is more active than the native enzyme) [Pitari 1998]
Subunits in Cucurbita pepo medullosa: dimer (2 * 70000, 70000 Da subunit consists of 2 polypeptide chains of 30000 and 40000 Da respectively) [Lee 1979]; each subunit is devided into 3 domains [Messerschmidt 1989]; tetramer (4 * 35000, enzyme exists as monomer, tetramer, octamer, dodecamer and polymer, SDS-PAGE) [Amon 1973]; dimer (2 * 65000, treatment with 2-mercaptoethanol results in 2 new bands, an A chain of 38000 Da and an B chain of 28000 Da, SDS-PAGE) [Strothkamp 1974]; quarternary structure [Strothkamp 1974]
Molecular weight in Cucurbita pepo medullosa: 70000 Da (2 * 70000, 70000 Da subunit consists of 2 polypeptide chains of 30000 and 40000 Da respectively) [Lee 1979]; 140000 Da (sedimentation equilibrium and difussion studies) [Lee 1979, Lee 1973]; 35000 Da (4 * 35000, enzyme exists as monomer, tetramer, octamer, dodecamer and polymer, SDS-PAGE) [Amon 1973]; 65000 Da (2 * 65000, treatment with 2-mercaptoethanol results in 2 new bands, an A chain of 38000 Da and an B chain of 28000 Da, SDS-PAGE) [Strothkamp 1974]; 132000 Da (gel filtration) [Strothkamp 1974]; 140000 Da [Strothkamp 1974]
pH optimum in Cucurbita pepo medullosa: 5.6 (free and immobilized enzyme) [Bradberry 1982]
pH stability in Cucurbita pepo medullosa: 3.6 (loss of 80% activity after 30 min at 0°C) [Amon 1973]
Thermal stability in Cucurbita pepo medullosa: 80 °C [Lee 1979]; 80 °C (10 min, complete loss of activity) [Lee 1973]; role of copper in heat stability [Savini 1990]; 12 °C (stable for at least 30 days) [Bradberry 1982]
Stability in Cucurbita pepo medullosa: role of copper in stability [Savini 1990]; 20-25% retention of activity after immobilization, at 12°C, stable for at least 30 days [Bradberry 1982]; no change in total activity in the presence of 5 M urea, conversion of tetrameric form into monomer with 75% activity in 8 M urea [Amon 1973]
Storage in Cucurbita pepo medullosa: 4°C, 2 months, 20% loss of activity [Marchesini 1979]; 4°C, concentrated solution, 3 months, 20% loss of activity [Lee 1973]; 12°C, at least 30 d, no loss of activity [Bradberry 1982]; 4°C, 10 months, no loss in activity [Maritano 1996]
Crystal structure in Cucurbita pepo medullosa: 15 mg/ml enzyme solution, dialysis with 10% 2-methyl-2,4-pentanediol in 50 mM phosphate buffer, pH 5.4 at 4°C, crystals suitable for X-ray studies, 2.5 A resolution [Bolognesi 1983]; vapour diffusion method, 1.9 M sodium-potassium phosphate buffer pH 7.0 as reservoir solution at 4°C, final protein concentration 5-6 mg/ml [Ladenstein 1979]; X-ray crystal structure at 2.5 A resolution [Messerschmidt 1989]
Renaturation in Cucurbita pepo medullosa: reconstitution of copper-free apoascorbate oxidase with cuprous copper solution [Lee 1979]; refolding after denaturation in urea or guanidinium hydrochloride, enzymatic activity is achieved after a further incubation in anaerobiosis of the refolded enzyme in the presence of cupric ions [Mei 1997]
Reaction and mechanism in Cucurbita pepo condensa: 4 L-ascorbate + O2 = 4 monodehydroascorbate + 2 H2O (mechanism: Cu2+ is reduced to Cu+, which is then reoxidized by oxygen) [Stark 1963]; 4 L-ascorbate + O2 = 4 monodehydroascorbate + 2 H2O (multiple displacement mechanism, enzyme exhibits enzymic memory) [Katz 1979]
Substrates and products in Cucurbita pepo condensa: 2 hydroquinone + O2 -> 2 quinone + 2 H2O (at pH 7.2) [Stark 1963]; 2 L-ascorbate + O2 -> 2 L-dehydroascorbate + 2 H2O (no appreciable activity with: p-phenylenediamine, Na2S2O3, glutathione and cysteine) [Stark 1963]; 2,5-dichlorohydroquinone + O2 -> 2,5-dichloroquinone + H2O [Stark 1963]; 2,6-dichlorohydroquinone + O2 -> 2,6-dichloroquinone + H2O [Stark 1963]; D-glucoascorbic acid + O2 -> D-glucodehydroascorbate + H2O [Stark 1963]; D-isoascorbic acid + O2 -> 2-dehydroisoascorbate + H2O [Stark 1963]; 2 L-ascorbate + O2 -> 2 L-dehydroascorbate + 2 H2O [Lee 1979, Amon 1973]; 2 L-ascorbate + O2 -> 2 L-dehydroascorbate + 2 H2O (double displacement mechanism, so called enzymatic memory) [Katz 1979]; 2 L-ascorbate + O2 -> 2 L-dehydroascorbate + 2 H2O (substrate specificity: overview) [Dayan 1976]; 2 L-ascorbate + O2 -> 2 L-dehydroascorbate + 2 H2O (anionic form of the substrate is an important requirement of the enzyme specificity) [Dayan 1976]; 2 L-ascorbate + O2 -> 2 L-dehydroascorbate + 2 H2O (no oxidation of hydroquinone) [Dayan 1976]; 2,5-dichlorohydroquinone + O2 -> 2,5-dichloroquinone + H2O (oxidation rate approx. 1/12 that of ascorbic acid, pH 5.7) [Dayan 1976]; 2,6-dichlorohydroquinone + O2 -> 2,6-dichloroquinone + H2O (oxidation rate approx. 1/12 that of ascorbic acid, pH 5.7) [Dayan 1976]; hydroxyhydroquinone + O2 -> hydroxyquinone + H2O (oxidation rate approx. 1/12 that of ascorbic acid, pH 5.7) [Dayan 1976]; leuco 2,6-dichloroindophenol + O2 -> oxidized leuco 2,6-dichloroindophenol + H2O (oxidation to the blue quinoid dye at pH 5.7) [Dayan 1976]
Metals and ions in Cucurbita pepo condensa: copper (a multicopper protein, 6 atoms of copper per enzyme molecule) [Stark 1963]; copper [Lee 1979]
Activators (+) in Cucurbita pepo condensa: ascorbate (treatment with excess ascorbate at pH 4.85 to pH 5.5 in the presence of citrate and chloride and in the absence of O2, 9fold increase in maximal velocity) [Gerwin 1974]
Inhibitors (-) in Cucurbita pepo condensa: 3,4,5-hydroxybenzoic acid propyl ester [Stark 1963]; 3,4-Dichlorophenylserine [Stark 1963]; 8-hydroxyquinoline [Stark 1963]; alpha-tocopherol [Stark 1963]; Anthocyanin pigments [Stark 1963]; Auxin analogs [Stark 1963]; azide [Stark 1963, Lee 1979]; Carotenes [Stark 1963]; Cu2+ [Stark 1963]; Cupferron [Stark 1963]; cyanide [Stark 1963]; deoxycorticosterone [Stark 1963]; diethyldithiocarbamate [Stark 1963]; ethyl xanthate [Stark 1963]; H2O2 [Stark 1963]; H2S [Stark 1963]; Hg2+ (0.01 mM, appreciable inhibition) [Stark 1963]; iodoacetate [Stark 1963]; leucocyanidol [Stark 1963]; natural inhibitors: cabbage extract, tomato extract, strawberry juice, extract of lemons, oranges, parsley, hips, leeks [Stark 1963]; Ni2+ (some authors found inhibition, others not) [Stark 1963]; nordihydroguaiaretic acid [Stark 1963]; organic mercurials [Stark 1963]; p-mercuribenzoate (some authors report inhibition, others do not) [Stark 1963]; Pyridine-KCNS [Stark 1963]; Salicylaldoxime [Stark 1963]; SO2 [Stark 1963]; Tetraethylthiuramidisulfide [Stark 1963]; thiamine [Stark 1963]; Thiourea [Stark 1963]; Zn2+ (some authors found inhibition, others not) [Stark 1963]; F- [Lee 1979]; citrate (univalent anion, competitive vs. ascorbate) [Gerwin 1974]; Piperazine N,N'-bis(2-ethanesulfonic acid) (anions) [Gerwin 1974]; Urea (effect on various molecular forms) [Amon 1973]; cyanide (0.001 mM, 50% inhibition of ascorbic acid and 2,6-dichloroindophenol oxidation) [Dayan 1976]; diethyldithiocarbamate (0.0001 mM, 50% inhibition of ascorbic acid and 2,6-dichloroindophenol oxidation) [Dayan 1976]
KM in Cucurbita pepo condensa: 0.039 mM for L-ascorbate (spectrometric assay) [Stark 1963]; 0.24 mM for L-ascorbate (spectrometric assay) [Stark 1963]; 0.42 mM for L-ascorbate (manomeric assay following the rate of O2 uptake) [Stark 1963]; 2 mM for L-ascorbate (manomeric assay following the rate of O2 uptake) [Stark 1963]; 5 mM for L-ascorbate (manomeric assay following the rate of O2 uptake) [Stark 1963]; Km of ascorbate and O2 is insensitive to pH in the range of 5.0-8.5 [Strothkamp 1978]; 0.2 mM for L-ascorbate (spectrophotometric method) [Amon 1973]; 0.98 mM for L-ascorbate (Warburg method) [Amon 1973]
kcat in Cucurbita pepo condensa: 4170 s-1 for L-ascorbate (manometric assay) [Stark 1963]; 10800 s-1 for L-ascorbate (spectrometric assay) [Stark 1963]
Source tissue in Cucurbita pepo condensa: fruit [Lee 1979, Amon 1973]; peel [Amon 1969, Amon 1973]
Post-translational modification in Cucurbita pepo condensa: glycoprotein (enzyme may be a protein-copper carbohydrate complex) [Stark 1963]
Subunits in Cucurbita pepo condensa: dodecamer (12 * 35000, enzyme exists as monomer, tetramer, octamer, dodecamer and polymer, SDS-PAGE) [Amon 1973]; monomer (1 * 35000, enzyme also exists as tetramer, octamer, dodecamer and polymer, SDS-PAGE) [Amon 1973]; octamer (8 * 35000, enzyme exists as monomer, tetramer, octamer, dodecamer and polymer, SDS-PAGE) [Amon 1973]; polymer (x * 35000, between 670000 Da and 2000000 Da, enzyme exists as monomer, tetramer, octamer, dodecamer and polymer, SDS-PAGE) [Amon 1973]; tetramer (4 * 35000, enzyme exists as monomer, tetramer, octamer, dodecamer and polymer, SDS-PAGE) [Amon 1973]
Molecular weight in Cucurbita pepo condensa: 35000 Da (1 * 35000, enzyme also exists as tetramer, octamer, dodecamer and polymer, SDS-PAGE) [Amon 1973]; 35000 Da (4 * 35000, enzyme exists as monomer, tetramer, octamer, dodecamer and polymer, SDS-PAGE) [Amon 1973]; 35000 Da (8 * 35000, enzyme exists as monomer, tetramer, octamer, dodecamer and polymer, SDS-PAGE) [Amon 1973]; 35000 Da (12 * 35000, enzyme exists as monomer, tetramer, octamer, dodecamer and polymer, SDS-PAGE) [Amon 1973]; 35000 Da (x * 35000, between 670000 Da and 2000000 Da, enzyme exists as monomer, tetramer, octamer, dodecamer and polymer, SDS-PAGE) [Amon 1973]
pH optimum in Cucurbita pepo condensa: 5.6 [Stark 1963]
pH stability in Cucurbita pepo condensa: 4 (irreversible loss of activity below) [Stark 1963]
Thermal stability in Cucurbita pepo condensa: different molecular forms vary in resistance to heat inactivation: tetramer of squash and dimer of cucumber being most resistant [Amon 1973]; 40-50 °C (conversion of octamer and heavier forms to a dimer) [Amon 1973]; 100 °C (1 min, all forms of enzyme inactivated) [Amon 1973]
Stability in Cucurbita pepo condensa: gelatin, catalase, peroxidase and methemoglobin protect against inactivation [Stark 1963]
Organism in Cucurbita pepo condensa: yellow summer crookneck squash, presence of 5 isoenzymes [Amon 1969]
Natural substrates and products in Cucumis sativus: 2 L-ascorbate + O2 + 4 H+ -> 2 monodehydroascorbate + 2 H2O (formation of free radicals during the oxidation reaction by ascorbate oxidase) [Yamazaki 1961]; L-ascorbate + O2 -> monodehydroascorbate + H2O [Kumari 2016]
Substrates and products in Cucumis sativus: 2 L-ascorbate + O2 -> 2 L-dehydroascorbate + 2 H2O (low reaction rate with bilirubin) [Tanaka 1983]; 2 L-ascorbate + O2 -> 2 L-dehydroascorbate + 2 H2O [Lee 1979, Amon 1973, Barbehenn 2008]; 2 L-ascorbate + O2 + 4 H+ -> 2 monodehydroascorbate + 2 H2O (formation of free radicals during the oxidation reaction by ascorbate oxidase, determination of steady-state free radical concentration, overview) [Yamazaki 1961]; the enzyme might perform two types of free radical decay reaction, dismutation and oxidation [Yamazaki 1961]
Metals and ions in Cucumis sativus: copper (10 copper atoms per enzyme molecule) [Lee 1979]; copper (8 atoms of copper per enzyme molecule of 132000 Da) [Nakamura 1968]; copper (4 copper atoms per subunit, mononuclear blue copper in domain 3 and trinuclear copper between domain 1 and 3) [Messerschmidt 1990]; copper (principal active site comprised of one type I, one type II and a pair of type III coppers) [Sakurai 1985]; copper (enzyme contains a set of 1 type I, 1 type II and a pair of type III copper ions at its active site) [Sakurai 1985]; copper (8 atoms of copper per enzyme molecule of 140000 Da) [Aikazyan 1979]; Cu2+ [Yamazaki 1961]
Inhibitors (-) in Cucumis sativus: azide [Lee 1979, Nakamura 1968]; F- [Lee 1979]; Urea (effect on various molecular forms) [Amon 1973]
Ki in Cucumis sativus: 0.06 mM for azide (at 1.5°C) [Nakamura 1968]; 0.21 mM for azide (at 25°C) [Nakamura 1968]
KM in Cucumis sativus: 0.181 mM for L-ascorbate (spectrophotometric method) [Amon 1973]; 1.125 mM for L-ascorbate (Warburg method) [Amon 1973]
Function in Cucumis sativus: physiological function (ascorbate oxidase and viral movement protein interaction helps in early viral movement of Cucumber mosaic virus) [Kumari 2016]
Expression in Cucumis sativus: up-regulated (the expression of isoform AO4 is induced during the initial infection period (up to 72 h) in Cucumber mosaic virus-infected Nicotiana benthamiana) [Kumari 2016]
Localisation in Cucumis sativus: cell wall [Sanmartin 2003, Kumari 2016]; apoplast [Kumari 2016]
Source tissue in Cucumis sativus: fruit [Lee 1979, Amon 1973]; peel [Nakamura 1968, Aikazyan 1979, Amon 1973]; cell culture [Cho 1989]; leaf (up to 380fold increase in enzyme activity of transgenic plant) [Sanmartin 2003]; rind [Yamazaki 1961]
Subunits in Cucumis sativus: dimer [Lee 1979]; x * 62258, deduced from amino acid sequence [Esaka 1990a]; dimer (2 * 30000, enzyme exists as monomer, dimer and tetramer, SDS-PAGE) [Amon 1973]; monomer (1 * 30000, enzyme also exists as dimer and tetramer, SDS-PAGE) [Amon 1973]; tetramer (4 * 30000, enzyme exists as monomer, dimer and tetramer, SDS-PAGE) [Amon 1973]
Molecular weight in Cucumis sativus: 140000 Da [Lee 1979]; 132000 Da (sedimentation equilibrium) [Nakamura 1968]; 62258 Da (x * 62258, deduced from amino acid sequence) [Esaka 1990a]; 140000 Da (gel filtration) [Aikazyan 1979]; 30000 Da (1 * 30000, enzyme also exists as dimer and tetramer, SDS-PAGE) [Amon 1973]; 30000 Da (2 * 30000, enzyme exists as monomer, dimer and tetramer, SDS-PAGE) [Amon 1973]; 30000 Da (4 * 30000, enzyme exists as monomer, dimer and tetramer, SDS-PAGE) [Amon 1973]
pH optimum in Cucumis sativus: 5.6 [Tanaka 1983]; 5.5-7 [Nakamura 1968]; 4.8 (assay at) [Yamazaki 1961]
pH range in Cucumis sativus: 4.5-8.3 (at pH 4.5 and 8.3: approx. 50% activity) [Nakamura 1968]
Temperature optimum in Cucumis sativus: 28 °C (assay at) [Yamazaki 1961]
Thermal stability in Cucumis sativus: different molecular forms vary in resistance to heat inactivation: tetramer of squash and dimer of cucumber being most resistant [Amon 1973]; 40-50 °C (conversion of octamer and heavier forms to a dimer) [Amon 1973]; 100 °C (1 min, all forms of enzyme inactivated) [Amon 1973]
Cloning in Cucumis sativus: cloning of cDNA [Esaka 1990a]; Nicotiana tabacum L., cv. xanthi over-expressing cucumber ascorbate oxidase. In comparison to wild-type plants, leaves of ascorbate oxidase over-expressing plants exhibit reduced stomatal conductance (due to partial stomatal closure), higher water content, and reduced rates of water loss on detachment. Transgenic plants also exhibit elevated levels of hydrogen peroxide and a decline in hydrogen peroxide-scavenging enzyme activity. Leaf abscisic acid content is also higher in ascorbate oxidase over-expressing plants [Fotopoulos 2008]; expressed in Populus tremula x Populus alba [Barbehenn 2008]; expressed in Nicotiana benthamiana and Arabidopsis thaliana [Kumari 2016]
Purification in Cucumis sativus: native enzyme from cucumber cortex, too homogeneity as blue oxidase [Yamazaki 1961]
Application in Cucumis sativus: agriculture (up to 380fold increase in enzyme activity of leaf of transgenic plants, no change in total ascorbate content of apoplast, but redox state of ascorbate is reduced to below the threshold while that of glutathione is increased. Overexpressing plants show substantial increase in foliar injury and greater decline in CO2 assimilation upon exposure to ozone) [Sanmartin 2003]

Enzyme: EC 1.10.3.3: L-ascorbate oxidase.
Class: Oxidoreductases > Acting on diphenols and related substances as donors > With oxygen as acceptor
Synonyms: AA oxidase, AA-ox, AAO, AAO1, AAO2, AAO3, Aao4, Af_AO1, AO1, AO4, AOase, ASC oxidase, ascorbase, ascorbate dehydrogenase, ascorbate oxidase, ascorbic acid oxidase, ascorbic oxidase, ASOM, L-ascorbate:O2 oxidoreductase, L-ascorbic acid oxidase, oxidase, ascorbate
MetaCyc pathways: ascorbate glutathione cycle; firefly bioluminescence
KEGG pathways: Ascorbate and aldarate metabolism
Protein in Cucurbita pepo medullosa: green zucchini squash [Lee 1979]; studied in [Marchesini 1979, Lee 1973, Bolognesi 1983, Messerschmidt 1990, Meyer 1991, Ladenstein 1979, Messerschmidt 1989, Morpurgo 1988, Chichiricco 1989, D'Andrea 1989, Savini 1990, Dooley 1981, Dawson 1980, Bradberry 1982, Sheline 1980, Strothkamp 1978, Amon 1973, Strothkamp 1974, Wimalasena 1994, Maritano 1996, Mei 1997, Gaspard 1997, Reinhammar 1997, Pitari 1998, Savini 1999]; zucchini squash [Santagostini 2005]
Protein in Cucurbita pepo condensa: studied in [Stark 1963, Lee 1979, Amon 1969, Gerwin 1974, Katz 1979, Strothkamp 1978, Dayan 1976]; 5 molecular forms: monomer, tetramer, octamer, dodecamer, polymer [Amon 1973]
Protein in Cucumis sativus: studied in [Tanaka 1983, Lee 1979, Nakamura 1968, Messerschmidt 1990, Esaka 1990a, Cho 1989, Sakurai 1985, Aikazyan 1979, Fotopoulos 2008, Kumari 2016]; cucumber, 3 molecular forms: monomer, dimer, tetramer [Amon 1973]; P14133 (expressed in Nicotiana tabacum) [Sanmartin 2003]; P14133 [Barbehenn 2008]; Japanese cucumber, turnip [Yamazaki 1961]
Names used in Cucumis sativus: ascorbate oxidase [Barbehenn 2008]; ascorbic acid oxidase [Yamazaki 1961]; AO4 (isoform) [Kumari 2016]

References:
[Tanaka 1983] Tanaka, N.; Murao, S. Difference between various copper-containing enzymes (Polyporus laccase, mushroom tyrosinase and cucumber ascorbate oxidase) and bilirubin oxidase (1983), Agric. Biol. Chem., 47, 1627-1628.
[Stark 1963] Stark, G.R.; Dawson, C.R. Ascorbic acid oxidase (1963), The Enzymes, 2nd Ed (Boyer, P. D. , Lardy, H. , Myrbäck, K. , eds. ), 8, 297-311.
[Lee 1979] Lee, M.H.; Dawson, C.R. Ascorbate oxidase (1979), Methods Enzymol., 62, 30-39.
[Amon 1969] Amon, A.; Markakis, P. Ascorbate oxidase isozymes (1969), Phytochemistry, 8, 997-998.
[Nakamura 1968] Nakamura, T.; Makino, N.; Ogura, Y. Purification and properties of ascorbate oxidase from cucumber (1968), J. Biochem., 64, 189-195.
[Marchesini 1979] Marchesini, A.; Kroneck, P.M.H. Ascorbate oxidase from Cucurbita pepo medullosa. New method of purification and reinvestigation of properties (1979), Eur. J. Biochem., 101, 65-76.
[Lee 1973] Lee, M.H.; Dawson, C.R. Ascorbate oxidase. Further studies on the purification of the enzyme (1973), J. Biol. Chem., 248, 6596-6602.
[Gerwin 1974] Gerwin, B.; Burstein, S.R.; Westley, J. Ascorbate oxidase. Inhibition, activation, and pH effects (1974), J. Biol. Chem., 249, 2005-2008.
[Bolognesi 1983] Bolognesi, M.; Gatti, G.; Coda, A.; Avigliano, L.; Marcozzi, G.; Finazzi-Agro, A. A new crystalline modification of the copper enzyme ascorbate oxidase (1983), J. Mol. Biol., 169, 351-352.
[Messerschmidt 1990] Messerschmidt, A.; Huber, R. The blue oxidases, ascorbate oxidase, laccase and ceruloplasmin. Modelling and structural relationships (1990), Eur. J. Biochem., 187, 341-352.
[Meyer 1991] Meyer, T.E.; Marchesini, A.; Cusanovich, M.A.; Tollin, G. Direct measurement of intramolecular electron transfer between type I and type III copper centers in the multi-copper enzyme ascorbate oxidase and its type II copper-depleted and cyanide-inhibited forms (1991), Biochemistry, 30, 4619-4623.
[Ladenstein 1979] Ladenstein, R.; Marchesini, A.; Palmieri, S. Preliminary crystallographic study of ascorbic acid oxidase from green zucchini squash (1979), FEBS Lett., 107, 407-408.
[Messerschmidt 1989] Messerschmidt, A.; Rossi, A.; Ladenstein, R.; Huber, R.; Bolognesi, M.; Gatti, G.; Marchesini, A.; Petruzzelli, R.; Finazzi-Agro, A. X-ray crystal structure of the blue oxidase ascorbate oxidase from zucchini. Analysis of the polypeptide fold and a model of the copper sites and ligands (1989), J. Mol. Biol., 206, 513-529.
[Esaka 1990a] Esaka, M.; Hattori, T.; Fujisawa, K.; Sakajo, S.; Asahi, T. Molecular cloning and nucleotide sequence of full-length cDNA for ascorbate oxidase from cultured pumpkin cells (1990), Eur. J. Biochem., 191, 537-541.
[Morpurgo 1988] Morpurgo, L.; Savini, I.; Gatti, G.; Bolognesi, M.; Avigliano, L. Reassessment of copper stoichiometry in ascorbate oxidase (1988), Biochem. Biophys. Res. Commun., 152, 623-628.
[Cho 1989] Cho, H.J.; Aimi, T.; Paik, S.Y.; Murooka, Y. Secretory production of ascorbate oxidase by cultured cells of cucumber (1989), J. Ferment. Bioeng., 68, 193-199.
[Chichiricco 1989] Chichiricco, G.; Ceru, M.P.; D'Alessandro, A.; Oratore, A.; Avigliano, L. Immunohistochemical localization of ascorbate oxidase in cucurbita pepo medullosa (1989), Plant Sci., 64, 61-66.
[D'Andrea 1989] D'Andrea, G.; Maccarrone, M.; Oratore, A.; Avigliano, L.; Messerschmidt, A. Kinetic features of ascorbic acid oxidase after partial deglycation (1989), Biochem. J., 264, 601-604.
[Savini 1990] Savini, I.; D'Alessio, S.; Giartosio, A.; Morpurgo, L.; Avigliano, L. The role of copper in the stability of ascorbate oxidase towards denaturing agents (1990), Eur. J. Biochem., 190, 491-495.
[Dooley 1981] Dooley, D.M.; Dawson, J.H.; Stephens, P.J.; Gray, H.B. Spectroscopic studies of ascorbate oxidase. Electronic structure of the blue copper sites (1981), Biochemistry, 20, 2024-2028.
[Dawson 1980] Dawson, J.H.; Dooley, D.M.; Gray, H.B. Coordination environment and fluoride binding of type 2 copper in the blue copper protein ascorbate oxidase (1980), Proc. Natl. Acad. Sci. USA, 77, 5028-5031.
[Katz 1979] Katz, M.; Westley, J. Enzymic memory. Steady state kinetic and physical studies with ascorbate oxidase and aspartate aminotransferase (1979), J. Biol. Chem., 254, 9142-9147.
[Sakurai 1985] Sakurai, T.; Sawada, S.; Suzuki, S.; Nakahara, A. Oxidation of reduced cucumber ascorbate oxidase (1985), Biochem. Biophys. Res. Commun., 131, 647-652.
[Bradberry 1982] Bradberry, C.W.; Borchardt, R.T.; Decedue, C.J. Immobilization of ascorbic acid oxidase (1982), FEBS Lett., 146, 348-352.
[Sheline 1980] Sheline, R.R.; Strothkamp, K.G. The pH dependence of the inhibition of ascorbate oxidase by anions (1980), Biochem. Biophys. Res. Commun., 96, 1343-1348.
[Aikazyan 1979] Aikazyan, V.T.; Nalbandyan, R.M. Copper-containing proteins from Cucumis sativus (1979), FEBS Lett., 104, 127-130.
[Strothkamp 1978] Strothkamp, R.E.; Dawson, C.R. A kinetic study of the effects of hydrogen peroxide and pH on ascorbate oxidase (1978), Biochem. Biophys. Res. Commun., 85, 655-661.
[Amon 1973] Amon, A.; Markakis, P. Properties of ascorbate oxidase isozymes (1973), Phytochemistry, 12, 2127-2132.
[Strothkamp 1974] Strothkamp, K.G.; Dawson, C.R. Concerning the quaternary structure of ascorbate oxidase (1974), Biochemistry, 13, 434-440.
[Dayan 1976] Dayan, J.; Dawson, C.R. Substrate specificity of ascorbate oxidase (1976), Biochem. Biophys. Res. Commun., 73, 451-458.
[Wimalasena 1994] Wimalasena, K.; Dharmasena, S. Substrate specificity of ascorbate oxidase: unexpected similarity to the reduction site of dopamine beta-monooxygenase (1994), Biochem. Biophys. Res. Commun., 203, 1471-1476.
[Maritano 1996] Maritano, S.; Kohzuma, T.; Suzuki, S.; Marchesini, A. Stability of ascorbate oxidase extracted from Cucurbita pepo (1996), Phytochemistry, 41, 349-351.
[Mei 1997] Mei, G.; Di Venere, A.; Buganza, M.; Vecchini, P.; Rosato, N.; Finazzi-Agro, A. Role of quaternary structure in the stability of dimeric proteins: The case of ascorbate oxidase (1997), Biochemistry, 36, 10917-10922.
[Gaspard 1997] Gaspard, S.; Monzani, E.; Casella, L.; Gullotti, M.; Maritano, S.; Marchesini, A. Inhibition of ascorbate oxidase by phenolic compounds. Enzymatic and spectroscopic studies (1997), Biochemistry, 36, 4852-4859.
[Reinhammar 1997] Reinhammar, B.; Aasa, R.; Vaenngard, T.; Maritano, S.; Marchesini, A. The type 2 copper of ascorbate oxidase (1997), Biochim. Biophys. Acta, 1337, 191-197.
[Pitari 1998] Pitari, G.; D'Andrea, G.; Salucci, M.L.; Rossi, A.; Avigliano, L. Effect of tunicamycin on the activity and immunoreactivity of ascorbate oxidase (Cucurbita pepo medullosa) expressed in cultured green zucchini cells (1998), Glycoconj. J., 15, 777-782.
[Savini 1999] Savini, I.; Santucci, R.; Di Venere, A.; Rosato, N.; Strukul, G.; Pinna, F.; Avigliano, L. Catalytic and spectroscopic properties of cytochrome-c, horseradish peroxidase, and ascorbate oxidase embedded in a sol-gel silica matrix as a function of gelation time (1999), Appl. Biochem. Biotechnol., 82, 227-241.
[Santagostini 2005] Santagostini, L.; Gullotti, M.; Hazzard, J.T.; Maritano, S.; Tollin, G.; Marchesini, A. Inhibition of intramolecular electron transfer in ascorbate oxidase by Ag+: redox state dependent binding (2005), J. Inorg. Biochem., 99, 600-605.
[Sanmartin 2003] Sanmartin, M.; Drogoudi, P.A.; Lyons, T.; Pateraki, I.; Barnes, J.; Kanellis, A.K. Over-expression of ascorbate oxidase in the apoplast of transgenic tobacco results in altered ascorbate and glutathione redox states and increased sensitivity to ozone (2003), Planta, 216, 918-928.
[Fotopoulos 2008] Fotopoulos, V.; De Tullio, M.C.; Barnes, J.; Kanellis, A.K. Altered stomatal dynamics in ascorbate oxidase over-expressing tobacco plants suggest a role for dehydroascorbate signalling (2008), J. Exp. Bot., 59, 729-737.
[Barbehenn 2008] Barbehenn, R.V.; Jaros, A.; Yip, L.; Tran, L.; Kanellis, A.K.; Constabel, C.P. Evaluating ascorbate oxidase as a plant defense against leaf-chewing insects using transgenic poplar (2008), J. Chem. Ecol., 34, 1331-1340.
[Yamazaki 1961] Yamazaki, I.; Piette, L.H. Mechanism of free radical formation and disappearance during the ascorbic acid oxidase and peroxidase reactions (1961), Biochim. Biophys. Acta, 50, 62-69.
[Kumari 2016] Kumari, R.; Kumar, S.; Singh, L.; Hallan, V. Movement protein of cucumber mosaic virus associates with apoplastic ascorbate oxidase (2016), PLoS ONE, 11, e0163320 .